# Ertapenem Action Pathway (SMP0175168)

Organism: Escherichia coli
Category: Metabolite Pathway / Drug Action

## Proteins
Penicillin-binding protein 1A (mrcA, P02918)

## Compounds and other labels in the diagram
D-Alanine; D-Aspartic acid; Ertapenem; Penicillin; Peptide

## Description
Ertapenem is a 1-β methyl-carbapenem that is structurally related to beta-lactam antibiotics.5 It was first authorized for use in the US in November 2001 and in Europe in April 2002. Shown to be effective against a wide range of Gram-positive and Gram-negative aerobic and anaerobic bacteria, ertapenem is used to treat various bacterial infections. Ertapenem exhibits a bactericidal mode of action. It works by binding to and inhibiting bacterial penicillin-binding proteins (PBPs).5 In Escherichia coli, it has a strong affinity toward PBPs 1a, 1b, 2, 3, 4 and 5 with preferential binding to PBPs 2 and 3.5 Upon binding to PBPs, ertapenem inhibits bacterial cell wall synthesis by interfering with the lengthening and strengthening of the peptidoglycan portion of the cell wall, thereby inhibiting cell wall synthesis.

## References
PMID 29126136, PMID 32119447, PMID 3882429, PMID 9278503, PMID 16738553